Lipid-A-disaccharide synthase (lpxB, PA3643)

Organism: Pseudomonas aeruginosa PAO1
General function: Involved in lipid-A-disaccharide synthase activity
Specific function: Condensation of UDP-2,3-diacylglucosamine and 2,3- diacylglucosamine-1-phosphate to form lipid A disaccharide, a precursor of lipid A, a phosphorylated glycolipid that anchors the lipopolysaccharide to the outer membrane of the cell

Metabolites:
2,3,2',3'-Tetrakis(3-hydroxytetradecanoyl)-D-glucosaminyl-1,6-beta-D-glucosamine 1-phosphate; 2,3-bis((3R)-3-hydroxymyristoyl)-beta-D-glucosaminyl 1-phosphate; 2,3-Bis(3-hydroxytetradecanoyl)-beta-D-glucosaminyl 1-phosphate; 2,3-bis(3-Hydroxytetradecanoyl)-D-glucosaminyl-1,6-beta-D-2,3-bis(3-hydroxytetradecanoyl)-beta-D-glucosaminyl 1-phosphate; 2,3-bis[(3R)-3-hydroxymyristoyl]-α-D-glucosaminyl 1-phosphate; Hydrogen ion; UDP-2,3-Bis(3-hydroxytetradecanoyl)glucosamine; UDP-2-N,3-O-bis[(3R)-3-hydroxytetradecanoyl]-α-D-glucosamine; Uridine 5'-diphosphate

Gene Ontology:
Function: catalytic activity; lipid-A-disaccharide synthase activity; transferase activity; transferase activity, transferring glycosyl groups; UDP-glycosyltransferase activity
Process: lipid A biosynthetic process; metabolic process; organophosphate metabolic process; phospholipid biosynthetic process; phospholipid metabolic process